Category: CBS domain
Organism: Homo sapiens
Source: UniProt keyword, keyword

Members (19):
- CBS, CLCN1, CLCN2, CLCN3, CLCN4, CLCN5, CLCN6, CLCN7, CLCNKA, CLCNKB, CNNM1, CNNM2, CNNM3, CNNM4, IMPDH1, IMPDH2, PRKAG1, PRKAG2, PRKAG3